Organism: Flavobacterium sp. (strain K3-15 / DSM ID92-509)

Sub-pathway: L-cysteine from L-serine
Step 2 of 2: Cysteine synthase, gene cysK, UniProt Q59447, EC 2.5.1.47
  O-acetyl-L-serine + hydrogen sulfide = L-cysteine + acetate [RHEA:14829]
  Cofactors: pyridoxal 5'-phosphate

Pathway: L-cysteine biosynthesis (amino-acid biosynthesis) in Flavobacterium sp. (strain K3-15 / DSM ID92-509).
